Molecular pathways in viral hepatitis-associated liver carcinogenesis: An update
Molecular pathways in viral hepatitis-associated liver carcinogenesis: An update. Gulsum Ozlem Elpek. World J Clin Cases. 2021 Jul 6;9(19):4890-4917. PMC8283590, F2

A schematic overview showing the influences of hepatitis B virus and hepatitis C virus proteins on the nuclear factor kappa-Β signaling pathway. Nuclear factor kappa-Β (NF-κB) normally localizes to the cytoplasm and binds to members of the inhibitory IκB family (IκBα, IκBβ, p105, and p100) of proteins, blocking the nuclear translocation of NF-κB. Therefore, deregulation of the IκB family is required for NF-κB to be translocated into the nucleus. Hepatitis B virus and hepatitis C virus use different mechanisms to modulate these transduction pathways by modulating NF-κB proteins activation, interaction with cellular proteins, interaction with other signaling cascades, and ER stress induction. COX-2: Cyclooxygenase-2; ERK: Extracellular signal-regulated kinase; IKK: IκB kinase; IL: Interleukin; JNK: c-Jun N-terminal kinase; p38 MAPK: p38 Mitogen-activated protein kinase; PG: Prostaglandin; ROS: Reactive oxygen species; TNF-α: Tumor necrosis factor-α; TNFR: Tumor necrosis factor receptor; ⊥: Inhibition.

Automatic matches of the figure's words to Homo sapiens gene names (unchecked): MTA1, SRC, CXCL2
Automatic matches of the figure's words to Mus musculus gene names (unchecked): Mta1, ras, Src, Cxcl2
